ZNF273: innate immunity interactions
Curated in InnateDB. Organism: Homo sapiens.

ZNF707 interacts with ZNF273 (physical association). anti tag coimmunoprecipitation, epithelial cell, embryonic kidney cell line, PMID 26186194